Alkaloids
Rattus norvegicus, Comparative Toxicogenomics Database, MeSH D000470

Alkaloids results in increased expression of mRNA:
- Nos3 (PMID 19107738)

Interactions in context:
- [huanglian-jie-du decoction results in increased abundance of Alkaloids] which results in increased phosphorylation of AKT1 protein (PMID 27435384)
- Alkaloids inhibits the reaction [Carbon Tetrachloride results in increased expression of CYP2E1 mRNA] (PMID 21224420)
- Alkaloids inhibits the reaction [Carbon Tetrachloride results in increased expression of CYP2E1 protein] (PMID 21224420)
- Alkaloids inhibits the reaction [Carbon Tetrachloride results in decreased expression of CYP3A23-3A1 protein] (PMID 21224420)
- Alkaloids inhibits the reaction [Carbon Tetrachloride results in increased expression of CYP3A23-3A1 mRNA] (PMID 21224420)
- [huanglian-jie-du decoction results in increased abundance of Alkaloids] which results in increased phosphorylation of GSK3B protein (PMID 27435384)
- [huanglian-jie-du decoction results in increased abundance of Alkaloids] which results in increased expression of VEGFA protein (PMID 27435384)

Effects on cell and tissue processes:
- [huanglian-jie-du decoction results in increased abundance of Alkaloids] which results in increased cerebral cortex neuron differentiation, in Cerebral Cortex, Neurons (PMID 27435384)
- [huanglian-jie-du decoction results in increased abundance of Alkaloids] which results in increased neural precursor cell proliferation, in Cerebral Cortex, Neurons (PMID 27435384)
